Pathway: tetrahydrofolate interconversion
Organism: Shigella sonnei (strain Ss046)

Class: One-carbon metabolism

Member: Bifunctional protein FolD, gene folD (SSON_0489), UniProt Q3Z4P8, EC 1.5.1.5, 3.5.4.9
  (6R)-5,10-methylene-5,6,7,8-tetrahydrofolate + NADP(+) = (6R)-5,10-methenyltetrahydrofolate + NADPH [RHEA:22812]
  (6R)-5,10-methenyltetrahydrofolate + H2O = (6R)-10-formyltetrahydrofolate + H(+) [RHEA:23700]
  Function: Catalyzes the oxidation of 5,10-methylenetetrahydrofolate to 5,10-methenyltetrahydrofolate and then the hydrolysis of 5,10-methenyltetrahydrofolate to 10-formyltetrahydrofolate.
  Evidence for the pathway: by sequence model
Member: Serine hydroxymethyltransferase, gene glyA (SSON_2634), UniProt Q3YZ04, EC 2.1.2.1
  (6R)-5,10-methylene-5,6,7,8-tetrahydrofolate + glycine + H2O = (6S)-5,6,7,8-tetrahydrofolate + L-serine [RHEA:15481]
  Cofactors: pyridoxal 5'-phosphate
  Location: Cytoplasm
  Function: Catalyzes the reversible interconversion of serine and glycine with tetrahydrofolate (THF) serving as the one-carbon carrier. This reaction serves as the major source of one-carbon groups required for the biosynthesis of purines, thymidylate, methionine, and other important biomolecules. Also exhibits THF-independent aldolase activity toward beta-hydroxyamino acids, producing glycine and aldehydes, via a retro-aldol mechanism.
  Evidence for the pathway: by sequence model
